bis(monoacylglyceryl)phosphate
Rattus norvegicus, Comparative Toxicogenomics Database, MeSH C012786

Effects on cell and tissue processes:
- [bisphenol A affects lipid metabolic process] which results in increased abundance of bis(monoacylglyceryl)phosphate, in Liver (PMID 36597173)
- cyanidin-3-O-beta-glucopyranoside inhibits the reaction [[bisphenol A affects lipid metabolic process] which results in increased abundance of bis(monoacylglyceryl)phosphate], in Liver (PMID 36597173)
